Transcription factor: THAP12 (THAP domain containing 12)
Species: Homo sapiens
Database: CollecTRI
Content: signed transcription factor to target gene interactions collected from curated and text-mined resources

Targets with no sign in the literature, counted as activated by default (1):
- IFNA1 (interferon alpha 1): ExTRI; PMID 20061403
